(1) The role of the PI3K-AKT signalling pathway in antioxidative stress related to radio- and chemoresistance
Antioxidative Stress: Inhibiting Reactive Oxygen Species Production as a Cause of Radioresistance and Chemoresistance. Yanchi Chen, et al. Oxid Med Cell Longev. 2021;2021:6620306. PMC7884184, Figure 3

(1) The role of the PI3K-AKT signalling pathway in antioxidative stress related to radio- and chemoresistance. Phosphoinositide-3-kinases (PI3Ks) phosphorylate phosphatidylinositol 4,5-bisphosphate (PIP2) to phosphatidylinositol 3,4,5-trisphosphate (PIP3), which subsequently recruits and activates protein kinase B (PKB/AKT). However, these processes can be inhibited by phosphatase and tensin homolog (PTEN), which dephosphorylates PIP3 to PIP2. As radiation and chemotherapy continuously generate ROS via the redox reaction of water and direct production of ROS, respectively, increased intracellular ROS activate the PI3K-AKT pathway by directly promoting PI3K and AKT and inhibiting PTEN. PI3K-AKT signalling serves as defence against ROS by promoting NADPH production. Activated AKT regulates NADPH metabolism in direct and indirect ways via NAD+ kinase (NADK) and rapamycin complex 1 (mTORC1), respectively. NADK is the unique cytosolic enzyme that catalyses the phosphorylation of NAD+ to NADP+, enlarging the size of the NADP+ and NADPH pool. Downstream of mTORC1, sterol regulatory element-binding protein (SREBP) stimulates the expression of G6PD, 6PGD, IDH1, and ME, reducing NADP+ to NADPH. (2) The loop formed between AKT and Nrf2. Glycogen synthase kinase 3 (GSK3) and platelet-derived growth factor (PDGF) act as a linker to connect AKT with Nrf2. PI3K-AKT signalling inhibits the Keap1-independent degradation of Nrf2 by phosphorylating GSK3. Activated Nrf2 translocates to the nucleus and upregulates the transcription of PDGF, binding with its cognate receptors to stimulate AKT.

Text mining of the figure suggests these Homo sapiens genes: PTEN, TSC2, RHEB
